Organism: Homo sapiens
Source: CollecTRI2
Regulator class: candidate transcription cofactor
Content: signed links from curated resources and from text mining of abstracts (ExTRI2); counts in brackets are statements of an increase or a decrease

Activated targets (1):
- DUX4 (double homeobox 4): ExTRI2; PMID 38021397

Regulator: LRIF1 (ligand dependent nuclear receptor interacting factor 1)
